Mycobacterium tuberculosis and the intimate discourse of a chronic infection
Mycobacterium tuberculosis and the intimate discourse of a chronic infection. David G. Russell. Immunol Rev. ;240(1):252-268. PMC3174472, F7

The metabolism of cholesterol, methyl-branched fatty acids and odd-chain length lipids will raise the intracellular levels of the C3 compounds propionate or propionyl-CoA, which Mtb finds highly toxic. The bacterium has developed three different strategies to detoxify propionyl-CoA. Isocitrate lyase activity has been suborned to fulfill the function of methylcitrate lyase in the last step of the methyl citrate cycle to generate the TCA cycle intermediate succinate. The methylmalonyl pathway has also been mobilized to metabolize propionyl-CoA to produce succinyl-CoA via the VitB12-dependent activity of methylmalonyl-CoA mutase. Finally, intermediates from the methylmalonyl pathway can be incorporated directly into the abundant, methyl-branched lipids of the bacterial cell wall, such as PDIM and SL-1. Reproduced from ().

Automatic matches of the figure's words to Homo sapiens gene names (unchecked): FADD, VIT
